Sodium Hypochlorite
Homo sapiens, Comparative Toxicogenomics Database, MeSH D012973

Sodium Hypochlorite results in increased expression of mRNA:
- ATF3, CSRNP1, FOSB, HMOX1, HSPA1A, HSPA1B, IFNA1, IGKV2-24, IL24, JUNB, NR4A1, NR4A2, NR4A3, PPP1R15A, SLC7A11, SPRY2 (PMID 37149095)
- ALPL (PMID 22083529)

Sodium Hypochlorite results in decreased expression of:
- MIR4451, RNA5SP344, RNU4-39P, RNU6-490P (PMID 37149095)

Sodium Hypochlorite results in decreased expression of mRNA:
- CCL2, HSD3B1 (PMID 37149095)

Sodium Hypochlorite results in increased expression of:
- RNA5SP444, RNU6-1014P (PMID 37149095)

Interactions in context:
- Sodium Hypochlorite inhibits the reaction [bisphenol A binds to ESR2 protein] (PMID 14723943)
- Sodium Hypochlorite inhibits the reaction [Estradiol binds to ESR2 protein] (PMID 14723943)
- Sodium Hypochlorite inhibits the reaction [nonylphenol binds to ESR2 protein] (PMID 14723943)
- Sodium Hypochlorite promotes the reaction [MPO protein results in increased oxidation of dibromoacetonitrile] (PMID 25614581)
- Sodium Hypochlorite promotes the reaction [[MPO protein results in increased oxidation of dibromoacetonitrile] which results in increased chemical synthesis of Cyanides] (PMID 25614581)
